Cyp2E1 activation leading to liver cancer
Organism: Homo sapiens. WikiPathways WP5643.
Classified as: liver cancer pathway; liver cancer; hepatocyte; macrophage

Molecular Adverse Outcome Pathway for AOP 220 (https://aopwiki.org/aops/220), "Cyp2E1 Activation Leading to Liver Cancer". Key Event nodes and the relationships between them are from AOP-Wiki RDF 97191db (2026-08-01); the green pathway nodes are the molecular pathways mapped to each Key Event and approved in the molAOP Builder (snapshot 2026-08-13).

How the pathway is wired (the order is not curated; it follows the arrows of the diagram):
1. KE1391: Activation of Cyp2E1 -- [Oxidation by cytochrome P450]
2. KE1391: Activation of Cyp2E1 leads to KE1392: Increase, Oxidative Stress
3. KE1391: Activation of Cyp2E1 leads to KE1393: Hepatocytotoxicity
4. KE1392: Increase, Oxidative Stress -- [Oxidative damage response]
5. KE1392: Increase, Oxidative Stress -- [Oxidative stress response]
6. KE1392: Increase, Oxidative Stress -- [Molecular pathway for oxidative stress]
7. KE1392: Increase, Oxidative Stress leads to KE1393: Hepatocytotoxicity
8. KE1392: Increase, Oxidative Stress leads to KE1395: Liver Cancer
9. KE1393: Hepatocytotoxicity -- [Apoptosis modulation and signaling]
10. KE1393: Hepatocytotoxicity leads to KE1394: Induction, persistent proliferation/sustained proliferation
11. KE1393: Hepatocytotoxicity leads to KE1395: Liver Cancer
12. KE1394: Induction, persistent proliferation/sustained proliferation -- [Cell cycle]
13. KE1394: Induction, persistent proliferation/sustained proliferation -- [Hepatocyte growth factor receptor signaling]
14. KE1394: Induction, persistent proliferation/sustained proliferation -- [Hallmark of cancer: sustaining proliferative signaling]
15. KE1394: Induction, persistent proliferation/sustained proliferation leads to KE1395: Liver Cancer
16. KE1395: Liver Cancer -- [Hepatitis C and hepatocellular carcinoma]

Linked pathways: Oxidative damage response; Hallmark of cancer: sustaining proliferative signaling; Apoptosis modulation and signaling; Oxidative stress response; Molecular pathway for oxidative stress; Oxidation by cytochrome P450; Cell cycle; Hepatocyte growth factor receptor signaling; Hepatitis C and hepatocellular carcinoma
Notes on components:
- [Oxidative damage response]: molAOP Builder mapping: high confidence, responsive connection; assessment relationship=responsive, basis=known, specificity=includes, coverage=minor; approved 2026-07-29T16:47:55.081287
- [Hallmark of cancer: sustaining proliferative signaling]: molAOP Builder mapping: high confidence, responsive connection; assessment relationship=responsive, basis=likely, specificity=includes, coverage=keysteps; approved 2026-07-29T16:47:42.779844
- [Apoptosis modulation and signaling]: molAOP Builder mapping: high confidence, responsive connection; assessment relationship=responsive, basis=known, specificity=includes, coverage=keysteps; approved 2026-07-29T16:47:53.075578
- [Oxidative stress response]: molAOP Builder mapping: high confidence, responsive connection; assessment relationship=None, basis=None, specificity=None, coverage=None; approved 2026-03-03T11:59:04.831564
- [Molecular pathway for oxidative stress]: molAOP Builder mapping: high confidence, other connection; assessment relationship=None, basis=None, specificity=None, coverage=None; approved 2026-03-03T08:48:52.213466
- [Oxidation by cytochrome P450]: molAOP Builder mapping: high confidence, causative connection; assessment relationship=causative, basis=known, specificity=includes, coverage=keysteps; approved 2026-08-10T10:40:47.735462
- [Cell cycle]: molAOP Builder mapping: medium confidence, responsive connection; assessment relationship=responsive, basis=possible, specificity=includes, coverage=keysteps; approved 2026-07-29T16:47:48.824448
- [Hepatocyte growth factor receptor signaling]: molAOP Builder mapping: high confidence, responsive connection; assessment relationship=responsive, basis=known, specificity=includes, coverage=keysteps; approved 2026-07-29T16:47:46.761093
- [Hepatitis C and hepatocellular carcinoma]: molAOP Builder mapping: medium confidence, causative connection; assessment relationship=None, basis=None, specificity=None, coverage=None; approved 2026-07-29T17:44:56.825418
References:
- Martens M et al. (2022) Providing Adverse Outcome Pathways from the AOP-Wiki in a Semantic Web Format to Increase Usability and Accessibility of the Content Appl In Vitro Toxicol. PMID 35388368
- Martens M et al. (2018) Introducing WikiPathways as a Data-Source to Support Adverse Outcome Pathways for Regulatory Risk Assessment of Chemicals and Nanomaterials Front Genet. PMID 30622555